Curated chemical-gene interactions, Comparative Toxicogenomics Database
Organism: Mus musculus

The compound binds to protein:
- Oprk1 (PMID 27192616)

Compound: paynantheine (MeSH C580857)
